TGFB signaling pathways
Epigenetics and Signaling Pathways in Glaucoma. Angela C. Gauthier, et al. Biomed Res Int. 2017;2017:5712341. PMC5292191, F1

TGF-β signaling pathways. TGF-β increases extracellular matrix production through the Rho-GTPase/Rho kinase, Smad, and MAP kinase pathways. TGF-β binds to TGF-β receptors I and II, triggering autophosphorylation. This activates RhoGEF, which attaches a GTP to RhoA. RhoA activates Rho kinase, which leads to the phosphorylation of myosin light chain (MLC). This leads to stress fiber organization, cell contraction, extracellular matrix organization, and the expression of genes for α-smooth muscle actin and extracellular matrix production. In the Smad pathway, TGF-β binding triggers TGF-β receptor I to phosphorylate Smad2 and Smad3, which form a Smad Complex with Smad4. The complex travels to the nucleus, where it helps transcribe genes for extracellular matrix production. TGF-β activates the MAP kinase pathway by causing autophosphorylation of the tyrosine residues on TGF-β receptor II. This recruits Shc, Grb2, and SOS. SOS activates the GTPases Ras or Rac1. Ras activates Raf, which triggers MEK1 and subsequently ERK 1/2 activation. ERK 1/2 can increase PAI-1 expression in human trabecular meshwork cells, which increases extracellular matrix production. The GTPase Rac1 activates p21-activated kinase (PAK), which activates MAP kinase kinase (MKK) 3/6, which activates p38. This induces expression of Interleukin 6 and SPARC.

Candidate Homo sapiens genes, from OCR of the figure and alias matching: RHOA, RAC1, GIP, SHE, GRB2, SRC, RHO, SPARC
